Phosphatidylethanolamine biosynthesis in Acidovorax ebreus (strain TPSY) (Diaphorobacter sp. (strain TPSY))

Class: Phospholipid metabolism

Sub-pathway: phosphatidylethanolamine from CDP-diacylglycerol
Step 2 of 2: Phosphatidylserine decarboxylase proenzyme, gene psd (Dtpsy_2036), UniProt B9MAC0, EC 4.1.1.65
  a 1,2-diacyl-sn-glycero-3-phospho-L-serine + H(+) = a 1,2-diacyl-sn-glycero-3-phosphoethanolamine + CO2 [RHEA:20828]
  Cofactors: pyruvate
  Location: Cell membrane; Peripheral membrane protein
  Function: Catalyzes the formation of phosphatidylethanolamine (PtdEtn) from phosphatidylserine (PtdSer).
  Evidence for the pathway: by sequence model
